PRKD3
Organism: Homo sapiens
Modification: phosphorylation
Protein name: Serine/threonine-protein kinase D3

Substrates and sites (the sources may list a subunit or partner of the modifying enzyme):
- CTTN: Ser298 [PhosphoSite]
- GIT1: Ser46 [PhosphoSite, RLIMS-P, SIGNOR, Sparser; PMID 22893698, 33403031]
- GSK3A: Ser21 [HPRD, KEA, PhosphoSite, phosphoELM; PMID 11035810, 11749387, 11884598, 12054501, 18691976, 19413330, 8524413]
- HDAC5: Ser259 [SIGNOR; PMID 18692497]; Ser498 [PhosphoSite, SIGNOR; PMID 18692497]; Ser499 [HPRD, PhosphoSite, phosphoELM]
- HDAC7: Ser155 [SIGNOR; PMID 18692497]; Ser358 [SIGNOR; PMID 18692497]
- MFF: Ser155 [SIGNOR; PMID 34010649]; Ser172 [PhosphoSite, SIGNOR; PMID 34010649]; Ser275 [SIGNOR; PMID 34010649]
- PAK4: Ser474 [SIGNOR; PMID 23841590]
- PRKD1: Ser738 [HPRD, PhosphoSite, phosphoELM]; Ser742 [HPRD, PhosphoSite, phosphoELM]
- SSH1: Ser978 [RLIMS-P, SIGNOR; PMID 24840177, 21832093]